MNXR164533: reaction in the MetaNetX namespace

Reaction: S-adenosyl-L-homocysteine + Nbeta-methylnorajmaline = S-adenosyl-L-methionine + norajmaline
Mass and charge balanced.
Compounds:
- S-adenosyl-L-homocysteine (MNXM1102167; chebi:57856), C14H20N6O5S, charge 0, SMILES NC1=NC=NC2=C1N=CN2[C@@H]1O[C@H](CSCC[C@H]([NH3+])C(=O)[O-])[C@@H](O)[C@H]1O
- Nbeta-methylnorajmaline (MNXM819159; metacycM:CPD-21571), C20H27N2O2, charge 1, SMILES CC[C@@H]1[C@@H](O)[N+]2(C)[C@H]3CC45C6=CC=CC=C6N[C@H]4[C@@H]2C[C@H]1C3[C@H]5O
- S-adenosyl-L-methionine (MNXM1363767; chebi:59789), C15H23N6O5S, charge 1, SMILES C[S+](CC[C@H]([NH3+])C(=O)[O-])C[C@H]1O[C@@H](N2C=NC3=C2N=CN=C3N)[C@H](O)[C@@H]1O
- norajmaline (MNXM733800; metacycM:CPD-4241), C19H24N2O2, charge 0, SMILES CC[C@@H]1[C@@H](O)N2[C@H]3CC45C6=CC=CC=C6N[C@H]4[C@@H]2C[C@H]1C3[C@H]5O
EC numbers: 2.1.1.M49

The same reaction in each source database:
- MetaCyc RXN-19990: S-adenosyl-L-methionine + norajmaline => S-adenosyl-L-homocysteine + Nbeta-methylnorajmaline
